Organism: Homo sapiens

Receptors in cell-cell communication lists:
- KLRB1 (Killer cell lectin-like receptor subfamily B member 1): listed by CellChatDB (via LIANA), CellChatDB v2; CLEC signalling; cell-cell contact; PMID 24223577
- SIRPA (Tyrosine-protein phosphatase non-receptor type substrate 1): listed by Cellinker (via LIANA)

Ligand: CD69
Protein name: Early activation antigen CD69